Thiobenzamide S,S-dioxide <=> Benzonitrile
KEGG reaction R07838

## Equation
Thiobenzamide S,S-dioxide <=> Benzonitrile

## Compounds
* Benzonitrile (C09814, C7H5N)
* Thiobenzamide S,S-dioxide (C16285, C7H7NO2S)

## Substrate-product pairs
* Benzonitrile / Thiobenzamide S,S-dioxide (RC02036)

## Pathways
* Aminobenzoate degradation (map00627)
* Microbial metabolism in diverse environments (map01120)

## Comment
* unclear reaction
